Possible Homo sapiens genes, matched automatically to the figure's text: SMO, PTCH1, SUFU

Caption: Inhibitors have been developed for their ability to block Hh signaling at various signaling nodes in the pathway. These encompass natural compounds, their chemical derivatives, a monoclonal antibody, and chemicals identified from screening libraries.
Paper: The Impact of Hedgehog Signaling Pathway on DNA Repair Mechanisms in Human Cancer. Erhong Meng, et al. Cancers (Basel). 2015 Sep;7(3):1333-1348. PMC4586772, F1
Pathway figure: Inhibitors have been developed for their ability to block Hh signaling at various signaling nodes in the pathway
